Pathway figure: Signal transduction in the early Drosophila follicle stem cell lineage
Paper: Signal transduction in the early Drosophila follicle stem cell lineage. Katja Rust, et al. Curr Opin Insect Sci. ;37:39-48. PMC7155752, F2
Candidate Homo sapiens genes, from OCR of the figure and alias matching: EGFR, MMP2, WG, DIP, APC

Caption: A) Wg is provided to FSCs by IGS cells leading to high levels of Wnt pathway activity in FSCs, which changes dynamically [,]. The glypican Dlp aids to concentrate Wg in the niche region and is counteracted by Matrix metalloproteinase 2 (Mmp2). In the absence of Wg ligand, Arm is subject to proteasomal degradation induced by a destruction complex consisting of Apc, Shaggy (Sgg) and Axin (Axn). When Wg binds to its receptor Frizzled (Fz), active Dishevelled (Dsh) represses destruction complex activity allowing arm to interacts with Pangolin (Pan) to activate target gene expression.B) The expression of the EGFR ligand Spitz (Spi) is induced by Wnt signaling in the FSC. It is unclear whether Gurken (Grk) may also function as an EGFR ligand in the FSCs. EGFR signaling is active in FSCs, uniformly low in newly produced pFCs and active again in older pFCs and main body follicle cells. In FSCs activated EGFR signaling induces the MAP-Kinase pathway resulting in the dual-phosphorylation and activation of ERK. One target of dpERK is Groucho (Gro), which is repressed by ERK-mediated phosphorylation and functions as a molecular timer regulating pFC differentiation. Active EGFR signaling is also required for the establishment of cell polarity via the Lkb1-AMPK pathway.
